Reactions and enzymes of one metabolic pathway
- fructose-bisphosphatase (EC 3.1.3.11) [Homo sapiens FBP1, FBP2; Mus musculus Fbp1, Fbp2; Saccharomyces cerevisiae S288C FBP1; Escherichia coli K-12 fbp, yggF, glpX; Arabidopsis thaliana CFBP1, CYFBP; Bacillus subtilis subsp. subtilis str. 168 fbp, glpX]; sedoheptulose-bisphosphatase (EC 3.1.3.37) [Saccharomyces cerevisiae S288C SHB17; Arabidopsis thaliana At3g55800]: sedoheptulose 1,7-bisphosphate + H2O = sedoheptulose 7-phosphate + phosphate
   note: natural substrates
   ids: KEGG R01845; MetaCyc SEDOHEPTULOSE-BISPHOSPHATASE-RXN; SABIO-RK 1923; BRENDA BR15940
- fructose-bisphosphate aldolase (EC 4.1.2.13) [Homo sapiens ALDOA, ALDOB, ALDOC; Mus musculus Aldoa, Aldob, Aldoc; Saccharomyces cerevisiae S288C FBA1; Escherichia coli K-12 fbaB, fbaA; Arabidopsis thaliana FBA4, FBA5, FBA6, FBA7, FBA8, FBA1, FBA2, FBA3; Bacillus subtilis subsp. subtilis str. 168 fbaA]: sedoheptulose 1,7-bisphosphate = glycerone phosphate + D-erythrose 4-phosphate
   note: This is an alternative substrate reaction of E.C. 4.1.2.13.; natural substrates
   ids: KEGG R01829; MetaCyc SEDOBISALDOL-RXN; SABIO-RK 45; BRENDA BS1655
- fructose-bisphosphatase (EC 3.1.3.11) [Homo sapiens FBP1, FBP2; Mus musculus Fbp1, Fbp2; Saccharomyces cerevisiae S288C FBP1; Escherichia coli K-12 fbp, yggF, glpX; Arabidopsis thaliana CFBP1, CYFBP; Bacillus subtilis subsp. subtilis str. 168 fbp, glpX]; N-acylneuraminate-9-phosphatase (EC 3.1.3.29) [Homo sapiens NANP; Mus musculus Nanp]; sedoheptulose-bisphosphatase (EC 3.1.3.37) [Saccharomyces cerevisiae S288C SHB17; Arabidopsis thaliana At3g55800]; 3'(2'),5'-bisphosphate nucleotidase (EC 3.1.3.7) [Homo sapiens BPNT1, BPNT2; Mus musculus Bpnt1, Bpnt2; Saccharomyces cerevisiae S288C MET22; Escherichia coli K-12 cysQ; Arabidopsis thaliana SAL1, SAL2, SAL3, SAL4, AHL, At4g05090; Bacillus subtilis subsp. subtilis str. 168 nrnA]: D-fructose 1,6-bisphosphate + H2O = D-fructose 6-phosphate + phosphate
   note: natural substrates
   ids: KEGG R00762,R04780; MetaCyc F16BDEPHOS-RXN; SABIO-RK 10378,1117; BRENDA BR19198
- fructose-bisphosphate aldolase (EC 4.1.2.13) [Homo sapiens ALDOA, ALDOB, ALDOC; Mus musculus Aldoa, Aldob, Aldoc; Saccharomyces cerevisiae S288C FBA1; Escherichia coli K-12 fbaB, fbaA; Arabidopsis thaliana FBA4, FBA5, FBA6, FBA7, FBA8, FBA1, FBA2, FBA3; Bacillus subtilis subsp. subtilis str. 168 fbaA]; tagatose-bisphosphate aldolase (EC 4.1.2.40) [Escherichia coli K-12 gatY, kbaY]: D-fructose 1,6-bisphosphate = glycerone phosphate + D-glyceraldehyde 3-phosphate
   note: natural substrates
   ids: KEGG R01068,R01070; MetaCyc F16ALDOLASE-RXN; SABIO-RK 1338,3; BRENDA BR344,BS398846
- malate dehydrogenase (oxaloacetate-decarboxylating) (EC 1.1.1.38) [Homo sapiens ME2; Mus musculus Me2; Saccharomyces cerevisiae S288C MAE1; Escherichia coli K-12 maeA; Bacillus subtilis subsp. subtilis str. 168 mleA, maeA, malS]; malate dehydrogenase (decarboxylating) (EC 1.1.1.39) [Arabidopsis thaliana NAD-ME1, NAD-ME2]; malate dehydrogenase (oxaloacetate-decarboxylating) (NADP+) (EC 1.1.1.40) [Homo sapiens ME3, ME1; Mus musculus Me3, Me1; Escherichia coli K-12 maeB; Arabidopsis thaliana NADP-ME1, NADP-ME2, NADP-ME3, NADP-ME4; Bacillus subtilis subsp. subtilis str. 168 ytsJ]; isocitrate dehydrogenase (NADP+) (EC 1.1.1.42) [Homo sapiens IDH1, IDH2; Mus musculus Idh1, Idh2; Saccharomyces cerevisiae S288C IDP2, IDP3, IDP1; Escherichia coli K-12 icd; Arabidopsis thaliana CICDH, At5g14590, ICDH; Bacillus subtilis subsp. subtilis str. 168 icd]; 3-isopropylmalate dehydrogenase (EC 1.1.1.85) [Saccharomyces cerevisiae S288C LEU2; Escherichia coli K-12 leuB; Arabidopsis thaliana IMDH1, IMDH2, IMDH3; Bacillus subtilis subsp. subtilis str. 168 leuB]: (S)-malate + NADP+ = pyruvate + CO2 + NADPH + H+
   note: natural substrates
   ids: KEGG R00216; MetaCyc MALIC-NADP-RXN; SABIO-RK 142; BRENDA BR29303,BS355850
- malate dehydrogenase [NAD(P)+] (EC 1.1.1.299); malate dehydrogenase (EC 1.1.1.37) [Homo sapiens MDH1, MDH2, PHGDH; Mus musculus Mdh1, Mdh2; Saccharomyces cerevisiae S288C MDH2, MDH1, MDH3; Escherichia coli K-12 mdh; Arabidopsis thaliana MDH1, MDH2, MDH3, At1g53240, At3g15020, At3g47520, PMDH1, PMDH2; Bacillus subtilis subsp. subtilis str. 168 mdh]; L-2-hydroxycarboxylate dehydrogenase [NAD(P)+] (EC 1.1.1.375); glyoxylate reductase (NADP+) (EC 1.1.1.79) [Homo sapiens GRHPR; Mus musculus Grhpr; Saccharomyces cerevisiae S288C GOR1; Escherichia coli K-12 ghrA, ghrB; Arabidopsis thaliana GLYR1, GLYR2, HPR2, HPR3]; hydroxypyruvate reductase (EC 1.1.1.81) [Homo sapiens GRHPR; Mus musculus Grhpr; Saccharomyces cerevisiae S288C GOR1; Escherichia coli K-12 ghrA, ghrB; Arabidopsis thaliana HPR2, HPR3]; malate dehydrogenase (NADP+) (EC 1.1.1.82) [Arabidopsis thaliana At5g58330]: (S)-malate + NADP+ = oxaloacetate + NADPH + H+
   note: natural substrates
   ids: KEGG R00343; MetaCyc MALATE-DEHYDROGENASE-NADP+-RXN,RXN-10813; SABIO-RK 143; BRENDA BR29342,BS188648
- ribulose-bisphosphate carboxylase (EC 4.1.1.39) [Arabidopsis thaliana rbcL]: 2 3-phospho-D-glycerate + 2 H+ = D-ribulose 1,5-bisphosphate + CO2 + H2O
   note: multi-step reaction (isomerization, carboxylation, hydration and cleavage); natural substrates, multi-step reaction
   ids: KEGG R00024; MetaCyc RIBULOSE-BISPHOSPHATE-CARBOXYLASE-RXN; SABIO-RK 9130; BRENDA BR297
- phosphoglycerate kinase (GTP) (EC 2.7.2.10); phosphoglycerate kinase (EC 2.7.2.3) [Homo sapiens PGK1, PGK2; Mus musculus Pgk1, Pgk2; Saccharomyces cerevisiae S288C PGK1; Escherichia coli K-12 pgk; Arabidopsis thaliana PGK1, At1g56190, PGK3; Bacillus subtilis subsp. subtilis str. 168 pgk]: ATP + 3-phospho-D-glycerate = ADP + 3-phospho-D-glyceroyl phosphate
   note: natural substrates
   ids: KEGG R01512; MetaCyc PHOSGLYPHOS-RXN; SABIO-RK 6,7644; BRENDA BR47826,BS422744
- plastoquinol-plastocyanin reductase (EC 7.1.1.6) [Arabidopsis thaliana petC]: plastoquinol + 2 oxidized plastocyanin + 2 H+[side 1] = plastoquinone + 2 reduced plastocyanin + 4 H+[side 2]
   note: The reaction catalyzed by |FRAME: EC-7.1.1.6| is achieved by the Q-cycle. The Q-cycle can be divided into two halves.  In the first half, a molecule of |FRAME: Plastoquinols plastoquinol| transfers its electrons via bifurcation to two acceptors: the first electron is transferred to |FRAME: Plastocyanin-Reduced|, releasing a proton to the thylakoid lumen and forming a radical |FRAME: Semiplastoquinones semiplastoquinone|. The semiquinone radical donates the second electron to cytochrome b6, where it is transferred to a different |FRAME: PLASTOQUINONE plastoquinone| molecule, forming another |FRAME: Semiplastoquinones "semiplastoquinone radical"|. This sequence of events can be summarized by the following reaction:  |FRAME: RXN-22952|  In the second half of the cycle, another |FRAME: Plastoquinols plastoquinol| is processed in a similar manner. It too transfers its electrons via bifurcation to |FRAME: Plastocyanin-Reduced|, releasing a second proton to the thylakoid lumen and forming a radical |FRAME: Semiplastoquinones semiplastoquinone|. This radical transfers the second electron to cytochrome b6. However, at this point the second cycle differs from the first one, since the second electron reaches the semiquinone that formed during the first half cycle, resulting in its reduction to |FRAME: Plastoquinols plastoquinol|in a reaction that extracts two protons from the cytoplasmic side of the thylakoid membrane. This half cycle could be summarized as follows:  |FRAME: TRANS-RXN-509|; natural substrates, generic
   ids: KEGG R03817,R08409; MetaCyc PLASTOQUINOL--PLASTOCYANIN-REDUCTASE-RXN; BRENDA BR37057,BS453796
- phosphoenolpyruvate carboxylase (EC 4.1.1.31) [Escherichia coli K-12 ppc; Arabidopsis thaliana PPC1, PPC2, PPC3, PPC4]: Orthophosphate + Oxaloacetate <=> H2O + Phosphoenolpyruvate + CO2
   note: natural substrates
   ids: KEGG R00345; SABIO-RK 150; BRENDA BS1399
- photosystem I (EC 1.97.1.12) [Arabidopsis thaliana psaA, psaB, psaC]: reduced plastocyanin + oxidized ferredoxin + hv = oxidized plastocyanin + reduced ferredoxin
   note: natural substrates, generic
   ids: BRENDA BS413562
- transketolase (EC 2.2.1.1) [Homo sapiens TKTL1, TKTL2, TKT; Mus musculus Tktl1, Tktl2, Tkt; Saccharomyces cerevisiae S288C TKL1, TKL2; Escherichia coli K-12 tktA, tktB; Arabidopsis thaliana TKL-1, TKL-2; Bacillus subtilis subsp. subtilis str. 168 tkt]; formaldehyde transketolase (EC 2.2.1.3): sedoheptulose 7-phosphate + D-glyceraldehyde 3-phosphate = D-ribose 5-phosphate + D-xylulose 5-phosphate
   note: TPP-dependent enzyme (see R06863+R06861); natural substrates
   ids: KEGG R01641; MetaCyc 1TRANSKETO-RXN; BRENDA BR43957,BS320211
- transketolase (EC 2.2.1.1) [Homo sapiens TKTL1, TKTL2, TKT; Mus musculus Tktl1, Tktl2, Tkt; Saccharomyces cerevisiae S288C TKL1, TKL2; Escherichia coli K-12 tktA, tktB; Arabidopsis thaliana TKL-1, TKL-2; Bacillus subtilis subsp. subtilis str. 168 tkt]; formaldehyde transketolase (EC 2.2.1.3): D-xylulose 5-phosphate + D-erythrose 4-phosphate = D-fructose 6-phosphate + D-glyceraldehyde 3-phosphate
   note: natural substrates
   ids: KEGG R01067,R01830; MetaCyc 2TRANSKETO-RXN; SABIO-RK 1337; BRENDA BS320170,BS320221,BS434641
- glyceraldehyde-3-phosphate dehydrogenase (phosphorylating) (EC 1.2.1.12) [Homo sapiens GAPDHS, GAPDH; Mus musculus Gapdhs, Gapdh; Saccharomyces cerevisiae S288C TDH1, TDH2, TDH3; Escherichia coli K-12 gapA; Arabidopsis thaliana GAPC1, GAPC2, GAPCP1, GAPCP2; Bacillus subtilis subsp. subtilis str. 168 gapA]; glyceraldehyde-3-phosphate dehydrogenase (NADP+) (phosphorylating) (EC 1.2.1.13) [Arabidopsis thaliana GAPA1, GAPA2, GAPB]; glyceraldehyde-3-phosphate dehydrogenase (NAD(P)+) (phosphorylating) (EC 1.2.1.59) [Bacillus subtilis subsp. subtilis str. 168 gapB]; glyceraldehyde-3-phosphate dehydrogenase (NADP+) (EC 1.2.1.9) [Arabidopsis thaliana ALDH11A3]: D-glyceraldehyde 3-phosphate + phosphate + NADP+ = 3-phospho-D-glyceroyl phosphate + NADPH + H+
   note: NAD+ (ec 1.2.1.59, see R01061); natural substrates
   ids: KEGG R01063; MetaCyc 1.2.1.13-RXN,GAPDHSYNEC-RXN; SABIO-RK 1335,7845; BRENDA BR1125,BS424566
- triose-phosphate isomerase (EC 5.3.1.1) [Homo sapiens TPI1; Mus musculus Tpi1; Saccharomyces cerevisiae S288C TPI1; Escherichia coli K-12 tpiA; Arabidopsis thaliana TIM, CTIMC; Bacillus subtilis subsp. subtilis str. 168 tpiA]: D-Glyceraldehyde 3-phosphate = glycerone phosphate
   note: natural substrates
   ids: KEGG R01015; MetaCyc TRIOSEPISOMERIZATION-RXN; SABIO-RK 4; BRENDA BR219
- pyruvate, phosphate dikinase (EC 2.7.9.1) [Arabidopsis thaliana PPDK]: ATP + pyruvate + phosphate = AMP + phosphoenolpyruvate + diphosphate
   note: multi-step reaction; natural substrates, multi-step reaction
   ids: KEGG R00206; MetaCyc PYRUVATEORTHOPHOSPHATE-DIKINASE-RXN; SABIO-RK 147; BRENDA BR48096
- ribose-5-phosphate isomerase (EC 5.3.1.6) [Homo sapiens RPIA; Mus musculus Rpia; Saccharomyces cerevisiae S288C RKI1; Escherichia coli K-12 rpiA, rpiB; Arabidopsis thaliana RPI1, RPI2, RPI3, RPI4]: D-Ribose 5-phosphate = D-ribulose 5-phosphate
   note: natural substrates
   ids: KEGG R01056; MetaCyc RIB5PISOM-RXN; BRENDA BR237
- ribulose-phosphate 3-epimerase (EC 5.1.3.1) [Homo sapiens RPEL1, RPE; Mus musculus Rpe; Saccharomyces cerevisiae S288C RPE1; Escherichia coli K-12 rpe; Arabidopsis thaliana RPE; Bacillus subtilis subsp. subtilis str. 168 rpe]; D-erythrulose 4-phosphate isomerase (EC 5.3.1.34): D-ribulose 5-phosphate = D-xylulose 5-phosphate
   note: natural substrates
   ids: KEGG R01529; MetaCyc RIBULP3EPIM-RXN; SABIO-RK 62; BRENDA BR184
- phosphoribulokinase (EC 2.7.1.19) [Escherichia coli K-12 prkB; Arabidopsis thaliana At1g32060]: ATP + D-ribulose 5-phosphate = ADP + D-ribulose 1,5-bisphosphate
   note: natural substrates
   ids: KEGG R01523; MetaCyc PHOSPHORIBULOKINASE-RXN; SABIO-RK 1692; BRENDA BR47758
Gene names in square brackets are Swiss-Prot proteins with that EC number.

Pathway: photosynthesis (BRENDA pathway; reactions matched in BKMS-react)